DENND6A: pathway-derived functional interactions
Reactome functional interaction network. Organism: Homo sapiens.

DENND6A acts on [catalysis] CHM, CHML, GDI1, GDI2, RAB14.